Pathway figure: Proposed pathway for NLRP3 inflammasome activation during viral respiratory tract infection
Paper: Viral infection of the lung: Host response and sequelae. Jae-Kwang Yoo, et al. J Allergy Clin Immunol. ;132(6):10.1016/j.jaci.2013.06.006. PMC3844062, F2
Text mining of the figure suggests these Homo sapiens genes: IL1B, NLRP3, CASP1
Text mining of the figure suggests these Mus musculus genes: Ie, Nlrp3, Casp1

Caption: Proposed pathway for NLRP3 inflammasome activation during viral respiratory tract infection. Respiratory tract viruses can trigger both signal 1 and signal 2 for NLRP3 inflammasome activation. Sensing of viral pathogen–associated pattern molecules induces the transcription of pro–IL-1β/pro–IL-18 and NLRP3 along with additional proinflammatory cytokines. The purinergic receptors, such as P2×7 receptor, an ATP-gated ion channel that causes potassium (K+) efflux when activated, are partially required for M2-induced inflammasome activation. In the case of influenza virus infection, virus-encoded M2 ion channel protein transports protons (H+) out of the lumen and triggers M2-mediated inflammasome activation. Phagolysosomal maturation and the activity of reactive oxygen species (ROS) and cathepsin B also play a role in virus-induced inflammasome activation, although the underlying mechanisms remain to be explored. The activation of the inflammasome in DCs and macrophages leads to the activation of caspase-1, which mediates the processing of pro–IL-1β/pro–IL-18 to mature IL-1β/IL-18 and its subsequent release into the extracellular space. RAGE, Receptor for advanced glycation end-products.
